MNXR162739: Transport of Sphingomyelin (D18:1/15:0), Active Transport

Reaction: H(+) (MNXM1) [side 1] + ADP (MNXM40333) [side 1] + Sm (D18:1/15:0), Sphingomyelin (MNXM744888) [side 2] + phosphate (MNXM9) [side 1] = ATP (MNXM3) [side 1] + Sm (D18:1/15:0), Sphingomyelin (MNXM744888) [side 1] + H2O (WATER) [side 1]
Mass and charge balanced. Transport between compartments.
Compounds:
- H(+) (MNXM1; mnx:PROTON), H, charge 1, SMILES [H+]
- ADP (MNXM40333; chebi:456216), C10H12N5O10P2, charge -3, SMILES NC1=NC=NC2=C1N=CN2[C@@H]1O[C@H](COP(=O)([O-])OP(=O)([O-])[O-])[C@@H](O)[C@H]1O
- Sm (D18:1/15:0), Sphingomyelin (MNXM744888; biggM:sphmyln18115_hs), C38H78N2O6P, charge 1, SMILES CCCCCCCCCCCCC/C=C/C(O)C(COP(=O)(O)OCC[N+](C)(C)C)NC(=O)CCCCCCCCCCCCCC
- phosphate (MNXM9; chebi:43474), HO4P, charge -2, SMILES [H]OP(=O)([O-])[O-]
- ATP (MNXM3; chebi:30616), C10H12N5O13P3, charge -4, SMILES NC1=NC=NC2=C1N=CN2[C@@H]1O[C@H](COP(=O)([O-])OP(=O)([O-])OP(=O)([O-])[O-])[C@@H](O)[C@H]1O
- H2O (WATER; mnx:WATER), H2O, charge 0, SMILES [H]O[H]

The same reaction in each source database:
- BiGG SPHMYLN18115_hs_ATPt (Transport of Sphingomyelin (D18:1/15:0), Active Transport): ADP C10H12N5O10P2 [cytosol] + H+ [cytosol] + Phosphate [cytosol] + Sm (D18:1/15:0), Sphingomyelin [extracellular] = ATP C10H12N5O13P3 [cytosol] + H2O H2O [cytosol] + Sm (D18:1/15:0), Sphingomyelin [cytosol]
